# Prostaglandin E synthase 2 (gene PTGES2, UniProt Q9H7Z7, HMDBP05566, locus 9q34.11); also called Microsomal prostaglandin E synthase 2, Prostaglandin E synthase 2 truncated form, mPGES-2

Organism: Homo sapiens
Type: enzyme
EC: 5.3.99.3
Location: perinuclear region; Prostaglandin E synthase 2 truncated form:Cytoplasm
General function: Involved in electron carrier activity
Specific function: Isomerase that catalyzes the conversion of unstable intermediate of prostaglandin E2 H2 (PGH2) into the more stable prostaglandin E2 (PGE2) form. May also have transactivation activity toward IFN-gamma (IFNG), possibly via an interaction with CEBPB; however, the relevance of transcription activation activity remains unclear.
Domains: Glutaredoxin (PF00462), GST_C (PF00043)

## Reactions
(5Z,13E)-(15S)-9-alpha,11-alpha-epidioxy-15-hydroxyprosta-5,13-dienoate = (5Z,13E)-(15S)-11-alpha,15-dihydroxy-9-oxoprosta-5,13-dienoate (experimental data)
Prostaglandin H2 = Prostaglandin E2 (experimental data; R02265)

## Pathways
Arachidonic acid metabolism (map00590); prostaglandin biosynthesis

## Associated metabolites
Prostaglandin H2; Prostaglandin E2

## Gene Ontology
Biological process: prostaglandin biosynthetic process; positive regulation of transcription, DNA-dependent; secretion; cell redox homeostasis
Cellular component: cytosol; integral to membrane; mitochondrion; nucleus; Golgi membrane; perinuclear region of cytoplasm
Function: oxidoreductase activity; electron carrier activity; catalytic activity; oxidoreductase activity, acting on a sulfur group of donors; disulfide oxidoreductase activity; protein disulfide oxidoreductase activity
Molecular function: DNA binding; protein disulfide oxidoreductase activity; prostaglandin-E synthase activity; electron carrier activity
Process: cell redox homeostasis; cellular homeostasis; cellular process

## References
PMID 14702039, PMID 15489334, PMID 18187866, PMID 15164053, PMID 11866447, PMID 12804604, PMID 12835322, PMID 15231747